(R)-carnitine
Type: small molecule
Organism: Homo sapiens
Identifier: CHEBI:16347

Targets:
- (R)-carnitine (small molecule) up-regulates the quantity of O-palmitoyl-L-carnitine (small molecule) as its precursor. PMID 14517221
- (R)-carnitine (small molecule) up-regulates the quantity of coenzyme A(4-) (small molecule) as its precursor. PMID 14517221